Organism: Homo sapiens

Regulation collected from pathway and interaction resources:
- CDK1 (Cyclin-dependent kinase 1) activates [this gene product] [HPRD, Kinexus, PhosphoPoint, PhosphoSite, REACH, RLIMS-P, SIGNOR, Sparser, Wang, dbPTM, iPTMnet, phosphoELM; PMID 16760428, 33125045, 20633640, 23637705, 26912231, 28072388, 29868582, 29971233, 30674583, 33248027, 33280275]
- KNL1 (Outer kinetochore KNL1 complex subunit KNL1) activates [this gene product] [BioGRID, DIP, HINT, IntAct, Lit-BM-17, SIGNOR; PMID 19141287, 22660415, 17981135, 20220147, 21199919, 22331848, 33961781, 20360068, 26148513, 26186194, 26496610]
- ATM (Serine-protein kinase ATM) activates [this gene product] [HPRD, PhosphoSite, REACH, RLIMS-P, SIGNOR, SPIKE, Sparser, iPTMnet, phosphoELM; PMID 22071147, 22099300, 22099307, 24667671, 25550082, 27667906, 17525332]
- AURKB (Aurora kinase B) activates [this gene product] [ACSN, SIGNOR; PMID 12925766, 14767480, 15249581, 16571674, 17956729, 34861183]
- INCENP (Inner centromere protein) activates [this gene product] [ACSN, NCI-PID, Wang; PMID 12925766, 14767480, 15249581, 16571674, 17956729, 16760428]
- [this gene product] ([this gene product]) activates [this gene product] [HINT, PhosphoSite, SIGNOR, iPTMnet; PMID 22331848, 25308863, 26658523, 34013668, 26399325]
- E2F3 (Transcription factor E2F3) activates [this gene product] [ACSN, SPIKE; PMID 15574595, 18319725]
- E2F4 (Transcription factor E2F4) activates [this gene product] [ACSN, SPIKE; PMID 15574595, 18319725]
- PLK1 (Serine/threonine-protein kinase PLK1) activates [this gene product] [HPRD, PhosphoPoint, SIGNOR, iPTMnet; PMID 16760428, 25540073]
- MYC (Myc proto-oncogene protein) activates [this gene product] [SPIKE; PMID 17093053]
- TTK (Dual specificity protein kinase TTK) activates [this gene product] [REACH, RLIMS-P, SIGNOR, Sparser; PMID 28072388]
- Signalling regulators without a cited paper, each activates [this gene product]: CCNB1, RPS6KA1, RPS6KA2, RPS6KA3, RPS6KA6 [Wang]
- ASCL1 (Achaete-scute homolog 1) induces transcription of [this gene product] [ExTRI, NTNU.Curated; PMID 15060276]
- ESR1 (Estrogen receptor) regulates transcription of [this gene product] [HTRIdb; PMID 18414489]
- hsa-miR-10b* targets the mRNA of [this gene product] [miRTarBase; PMID 23125021]
- hsa-miR-450a-1-3p targets the mRNA of [this gene product] [miRTarBase; PMID 23110129]
- Phosphorylation at Thr148 by [this gene product] [PhosphoSite]
- Phosphorylation at Thr173 by [this gene product] [PhosphoSite]
- Phosphorylation at Ser176 by [this gene product] [PhosphoSite]
- Phosphorylation at Ser198 by [this gene product] [PhosphoSite]
- Phosphorylation at Thr213 by [this gene product] [PhosphoSite]
- Phosphorylation at Ser314 by ATM [HPRD, PhosphoSite, REACH, RLIMS-P, SIGNOR, Sparser, phosphoELM; PMID 22071147, 22099300, 22099307, 24667671, 25550082, 27667906]
- Phosphorylation at Ser419 by [this gene product] [PhosphoSite]
- Phosphorylation at Ser454 by [this gene product] [PhosphoSite]
- Phosphorylation at Thr461 by TTK [RLIMS-P, SIGNOR, Sparser; PMID 28072388]
- Phosphorylation at Ser510 by [this gene product] [PhosphoSite]
- Phosphorylation at Ser511 by [this gene product] [PhosphoSite]
- Phosphorylation at Ser525 by [this gene product] [PhosphoSite]
- Phosphorylation at Thr552 by [this gene product] [PhosphoSite]
- Phosphorylation at Ser563 by [this gene product] [PhosphoSite]
- Phosphorylation at Thr589 by [this gene product] [PhosphoSite, RLIMS-P; PMID 26399325, 26658523]
- Phosphorylation at Ser593 by CDK1 [HPRD, KEA, PhosphoSite, REACH, Sparser, phosphoELM; PMID 16760428, 23637705]
- Phosphorylation at Thr609 by CDK1 [HPRD, KEA, PhosphoSite, REACH, RLIMS-P, SIGNOR, Sparser, dbPTM; PMID 16760428, 20633640, 23637705, 26912231, 29971233, 33248027, 33280275]
- Phosphorylation at Ser618 by [this gene product] [PhosphoSite]
- Phosphorylation at Ser667 by [this gene product] [PhosphoSite]
- Phosphorylation at Ser679 by [this gene product] [PhosphoSite, RLIMS-P; PMID 26399325]
- Phosphorylation at Ser752 by [this gene product] [PhosphoSite]
- Phosphorylation at Thr960 by [this gene product] [PhosphoSite]
- Phosphorylation at Ser969 by [this gene product] [PhosphoSite, REACH, RLIMS-P, SIGNOR, Sparser; PMID 25308863, 26399325, 26658523]
- Binding partners, no direction known: BUB1B [BioGRID, HINT, IntAct, Lit-BM-17; PMID 9914370, 20220147, 25852190, 33961781, 31515488, 20360068, 26148513, 26186194]

Intercellular roles and location: intracellular, receptor, transmembrane
SIGNOR pathways: Cell cycle: G2/M phase transition

Target: BUB1
Identifier: O43683
Protein name: Mitotic checkpoint serine/threonine-protein kinase BUB1